CLDN9
Organism: Homo sapiens
Protein name: Claudin-9

Ligands in cell-cell communication lists:
- CLDN19 (Claudin-19): listed by CellCall (via LIANA), Cellinker (via LIANA), NicheNet v2
- CD81 (CD81 antigen): listed by Cellinker (via LIANA)